GMP biosynthesis in Synechococcus sp. (strain CC9311)

Class: Purine metabolism

Sub-pathway: GMP from XMP (L-Gln route)
Step 1 of 1: GMP synthase [glutamine-hydrolyzing], gene guaA (sync_0047), UniProt Q0IE37, EC 6.3.5.2
  XMP + L-glutamine + ATP + H2O = GMP + L-glutamate + AMP + diphosphate + 2 H(+) [RHEA:11680]
  Evidence for the pathway: by sequence model
